Pathway figure: Proposed reaction pathways of TCC formation consisting of covalent bonding and noncovalent binding steps
Paper: Unravelling the nucleation–elongation mechanism of one-pot catenation. Zhenghong Chen, et al. Nat Commun. 2026;17(NA). PMC12920869, F10

Caption: Binding constants involving precursors, intermediates C2 and MC-2 detected from titration are labeled in dashed boxes, where positive cooperativity can be confirmed. Favorable pathway of catenation involving MC-2 and catenated intermediates is highlighted in orange. Arrows highlighted with orange color indicates the most favored pathways. All data were acquired in CDCl3 at 298 K
